A compound

Properties:
- Formula: C4H11N
- Exact mass: 73.0891
- Mol weight: 73.14

Reactions:
- L-Valine <=> this compound + CO2 (R01437, EC 4.1.1.14)
- this compound + FADH2 + Oxygen <=> N-(2-Methylpropanyl)hydroxylamine + FAD + H2O (R11403, EC 1.14.14.30)
- this compound + Reduced FMN + Oxygen <=> N-(2-Methylpropanyl)hydroxylamine + FMN + H2O (R11404, EC 1.14.14.30)

The compound described above: 2-Methylpropanamine
KEGG compound C02787
Also called: 2-Methyl-1-propanamine; 2-Methylpropan-1-amine; Isobutylamine

Cross-references:
- CAS: 78-81-9
- PubChem: 5738
- ChEBI: 15997
- PDB-CCD: IBN[PDBj]
- NIKKAJI: J46.573I
